Pathway figure: Wnt/Beta-catenin signaling pathway
Paper: Discovery of small molecule inhibitors of the Wnt/β-catenin signaling pathway by targeting β-catenin/Tcf4 interactions. Maocai Yan, et al. Exp Biol Med (Maywood). 2017 Jun;242(11):1185-1197. PMC5478005, Figure 1
Text mining of the figure suggests these Homo sapiens genes: LRP6, LRP5, APC, GSK3B, CTNNB1, TEF

Caption: Wnt/β-catenin signaling pathway. (a) Inactive state (extracellular messenger Wnt is not involved); (b) Active state (Wnt is actively involved). (A color version of this figure is available in the online journal.)
